MNXR203818: reaction in the MetaNetX namespace

Reaction: UDP (MNXM1102128) + an N(4)-{beta-D-Gal-(1->4)-beta-D-GlcNAc-(1->2)-alpha-D-Man-(1->3)-[beta-D-GlcNAc-(1->4)]-[beta-D-GlcNAc-(1->2)-alpha-D-Man-(1->6)]-beta-D-Man-(1->4)-beta-D-GlcNAc-(1->4)-[alpha-L-Fuc-(1->6)]-beta-D-GlcNAc}-L-asparaginyl-[protein] (MNXM1563552) = UDP-alpha-D-galactose (MNXM1104754) + an N(4)-{beta-D-GlcNAc-(1->2)-alpha-D-Man-(1->3)-[beta-D-GlcNAc-(1->4)]-[beta-D-GlcNAc-(1->2)-alpha-D-Man-(1->6)]-beta-D-Man-(1->4)-beta-D-GlcNAc-(1->4)-[alpha-L-Fuc-(1->6)]-beta-D-GlcNAc}-L-asparaginyl-[protein] (MNXM1563554)
Not balanced or not checked.
Compounds:
- UDP (MNXM1102128; chebi:58223), C9H11N2O12P2, charge -3, SMILES O=C1C=CN([C@@H]2O[C@H](COP(=O)([O-])OP(=O)([O-])[O-])[C@@H](O)[C@H]2O)C(=O)N1
- an N(4)-{beta-D-Gal-(1->4)-beta-D-GlcNAc-(1->2)-alpha-D-Man-(1->3)-[beta-D-GlcNAc-(1->4)]-[beta-D-GlcNAc-(1->2)-alpha-D-Man-(1->6)]-beta-D-Man-(1->4)-beta-D-GlcNAc-(1->4)-[alpha-L-Fuc-(1->6)]-beta-D-GlcNAc}-L-asparaginyl-[protein] (MNXM1563552; rheaG:20267)
- UDP-alpha-D-galactose (MNXM1104754; chebi:66914), C15H22N2O17P2, charge -2, SMILES O=C1C=CN([C@@H]2O[C@H](COP(=O)([O-])OP(=O)([O-])O[C@H]3O[C@H](CO)[C@H](O)[C@H](O)[C@H]3O)[C@@H](O)[C@H]2O)C(=O)N1
- an N(4)-{beta-D-GlcNAc-(1->2)-alpha-D-Man-(1->3)-[beta-D-GlcNAc-(1->4)]-[beta-D-GlcNAc-(1->2)-alpha-D-Man-(1->6)]-beta-D-Man-(1->4)-beta-D-GlcNAc-(1->4)-[alpha-L-Fuc-(1->6)]-beta-D-GlcNAc}-L-asparaginyl-[protein] (MNXM1563554; rheaG:20274)

The same reaction in each source database:
- Rhea 83955: an N(4)-{beta-D-GlcNAc-(1->2)-alpha-D-Man-(1->3)-[beta-D-GlcNAc-(1->4)]-[beta-D-GlcNAc-(1->2)-alpha-D-Man-(1->6)]-beta-D-Man-(1->4)-beta-D-GlcNAc-(1->4)-[alpha-L-Fuc-(1->6)]-beta-D-GlcNAc}-L-asparaginyl-[protein] + UDP-alpha-D-galactose = an N(4)-{beta-D-Gal-(1->4)-beta-D-GlcNAc-(1->2)-alpha-D-Man-(1->3)-[beta-D-GlcNAc-(1->4)]-[beta-D-GlcNAc-(1->2)-alpha-D-Man-(1->6)]-beta-D-Man-(1->4)-beta-D-GlcNAc-(1->4)-[alpha-L-Fuc-(1->6)]-beta-D-GlcNAc}-L-asparaginyl-[protein] + UDP + H(+)
